MNXR177743: RXN0-6529.c

Reaction: YhaV endonuclease degradation substrate rRNA (MNXM22474) = 2 ssRNAs (MNXM733352)
Not balanced or not checked.
Compounds:
- YhaV endonuclease degradation substrate rRNA (MNXM22474; metacycM:YHAV-DEGRADATION-SUBSTRATE-RRNA)
- ssRNAs (MNXM733352; seedM:cpd28540), C15H21O22P4*5, charge -4, SMILES [*]OP(=O)([O-])OC[C@H]1O[C@@H]([*])[C@H](O)[C@@H]1OP(=O)([O-])OC[C@H]1O[C@@H]([*])[C@H](O)[C@@H]1OP(=O)([O-])OC[C@H]1O[C@@H]([*])[C@H](O)[C@@H]1OP(=O)([O-])O[*]
EC numbers: 3.1.26.1 (Physarum polycephalum ribonuclease)

The same reaction in each source database:
- ModelSEED rxn26428 (RXN0-6529.c): YHAV-DEGRADATION-SUBSTRATE-RRNA = 2 ssRNAs
